# Hypertrophic Cardiomyopathy
Organism: Homo sapiens
Source: DisGeNet, disease

Members (86):
1. ACADVL, ACTA1, ACTC1, ACTN2, AGL, ALPK3, ANKRD1, BRAF, CACNB2, CALR3, CASQ2, CAV3, COA5, CRYAB, CSRP3, DES, DSP, FASN, FHL1, FLNC, FOXRED1, FXN, GAA, GLA, GLB1, GUSB, HEY2, HRAS, HSPB1, HSPD1, IDH2, INS, JPH2, KAT8, KCNQ1, KLF10, LAMP2, LDB3, LMNA, MAP2K1, MAP2K2, MRPL3, MYBPC3, MYC, MYH6, MYH7, MYL2, MYL3, MYL4, MYL7
2. MYLK2, MYO6, MYOM1, MYOZ2, MYPN, NDUFS1, NEXN, NME1, NRAS, PDLIM3, PLN, POMC, PRKAG2, PTPN11, RAF1, RASSF1, RYR2, SCO2, SHOC2, SLC25A4, SLC9A1, SOS1, TBCA, TCAP, TMEM70, TNNC1, TNNC2, TNNI3, TNNT2, TP53, TPM1, TRIM63, TSFM, TTN, TTR, VCL